Curated chemical-gene interactions, Comparative Toxicogenomics Database (part 5 of 5)
Organism: Mus musculus

- the compound results in decreased lipid oxidation, in Brain (PMID 29571711)
- [the compound results in decreased lipid oxidation] which results in decreased abundance of Malondialdehyde, in Brain (PMID 29571711)
- NFE2L2 gene mutant form inhibits the reaction [the compound results in decreased lipid oxidation], in Brain (PMID 29571711)
- NFE2L2 gene mutant form inhibits the reaction [[the compound results in decreased lipid oxidation] which results in decreased abundance of Malondialdehyde], in Brain (PMID 29571711)
- the compound inhibits the reaction [[Cadmium Chloride results in increased abundance of Cadmium] which results in decreased locomotion involved in locomotory behavior] (PMID 32735850)
- the compound inhibits the reaction [Cuprizone results in decreased locomotory exploration behavior] (PMID 39586379)
- [the compound co-treated with Dexamethasone] inhibits the reaction [[Ovalbumin co-treated with lipopolysaccharide, Escherichia coli O111 B4] results in increased lung goblet cell differentiation], in Lung, Bronchi (PMID 34998855)
- the compound inhibits the reaction [[Ovalbumin co-treated with lipopolysaccharide, Escherichia coli O111 B4] results in increased lung goblet cell differentiation], in Lung, Bronchi (PMID 34998855)
- the compound inhibits the reaction [Paraquat results in increased lymphocyte chemotaxis], in Lung (PMID 25461551)
- the compound inhibits the reaction [[Lipopolysaccharides co-treated with IFNG protein] results in increased macrophage activation], in RAW 264.7 Cells (PMID 34470535)
- the compound inhibits the reaction [Cadmium Chloride results in increased membrane lipid catabolic process], in Liver (PMID 16806632)
- the compound inhibits the reaction [sodium arsenite results in increased membrane lipid catabolic process] (PMID 20593964)
- the compound results in increased methylation, in Urine (PMID 23871787)
- the compound inhibits the reaction [Dibutyl Phthalate results in decreased mitochondrion], in Spleen, Mitochondria (PMID 31712109)
- the compound inhibits the reaction [deoxynivalenol results in decreased mitochondrion organization], in Jejunum (PMID 35817260)
- the compound inhibits the reaction [Dibutyl Phthalate results in decreased mitochondrion organization], in Spleen, Mitochondria (PMID 31712109)
- the compound affects mitotic cell cycle, in Embryonic Structures, Stem Cells (PMID 25822711)
- [the compound co-treated with Niacin co-treated with ZM 241385] inhibits the reaction [Rotenone affects motor behavior] (PMID 31820278)
- the compound inhibits the reaction [Rotenone affects motor behavior] (PMID 31820278)
- the compound inhibits the reaction [Cuprizone results in decreased myelination], in Corpus Callosum (PMID 39586379)
- Calcitriol inhibits the reaction [[Paclitaxel co-treated with the compound] results in increased necrotic cell death], in Ascitic Fluid, Tumor Cells, Cultured (PMID 31628941)
- the compound inhibits the reaction [Acrylamide results in increased necrotic cell death], in Leydig Cells, Cell Line (PMID 31081568)
- [Paclitaxel co-treated with the compound] results in increased necrotic cell death, in Ascitic Fluid, Tumor Cells, Cultured (PMID 31628941)
- the compound results in increased negative regulation of autophagy, in A549 Cells (PMID 36640941)
- [the compound binds to 4-bis(2-chloroethyl)aminobenzaldehyde] which results in increased negative regulation of cell population proliferation, in RAW 264.7 Cells (PMID 33617879)
- the compound results in increased negative regulation of cell population proliferation, in RAW 264.7 Cells (PMID 33617879)
- the compound inhibits the reaction [deoxynivalenol results in increased negative regulation of eating behavior], in Digestive System (PMID 35817260)
- the compound inhibits the reaction [Cadmium Chloride results in increased negative regulation of glutathione peroxidase activity], in Testis (PMID 31650475)
- the compound analog results in increased negative regulation of histone deacetylase activity, in Prostate, Cell Line, Tumor (PMID 29228771)
- the compound analog results in increased negative regulation of histone H3-K27 trimethylation, in Prostate, Cell Line, Tumor (PMID 29228771)
- the compound results in increased negative regulation of inflammatory response to wounding, in Brain (PMID 29571711)
- NFE2L2 gene mutant form inhibits the reaction [the compound results in increased negative regulation of inflammatory response to wounding], in Brain (PMID 29571711)
- the compound affects negative regulation of macrophage derived foam cell differentiation, in Macrophages, Cell Line (PMID 23603106)
- the compound results in increased negative regulation of microglial cell activation, in Brain (PMID 29571711)
- NFE2L2 gene mutant form inhibits the reaction [the compound results in increased negative regulation of microglial cell activation], in Brain (PMID 29571711)
- the compound results in increased negative regulation of mitotic cell cycle, in Liver, Cell Line, Tumor (PMID 26623679)
- the compound inhibits the reaction [deoxynivalenol results in increased negative regulation of multicellular organism growth], in Body Regions (PMID 35817260)
- the compound results in increased negative regulation of neuron apoptotic process, in Brain (PMID 29571711)
- NFE2L2 gene mutant form inhibits the reaction [the compound results in increased negative regulation of neuron apoptotic process], in Brain (PMID 29571711)
- the compound results in increased negative regulation of neutrophil extravasation, in Brain (PMID 29571711)
- NFE2L2 gene mutant form inhibits the reaction [the compound results in increased negative regulation of neutrophil extravasation], in Brain (PMID 29571711)
- the compound results in increased negative regulation of organ growth, in Liver (PMID 34272803)
- the compound results in increased negative regulation of organ growth, in Kidney (PMID 34272803)
- the compound inhibits the reaction [deoxynivalenol results in increased negative regulation of protein localization to nucleus], in Jejunum (PMID 35817260)
- the compound inhibits the reaction [[deoxynivalenol results in increased negative regulation of protein localization to nucleus] which affects the localization of NFE2L2 protein], in Jejunum (PMID 35817260)
- the compound results in increased negative regulation of reactive oxygen species biosynthetic process, in Lung (PMID 38141737)
- the compound inhibits the reaction [Cadmium Chloride results in increased negative regulation of superoxide dismutase activity], in Testis (PMID 31650475)
- the compound inhibits the reaction [Cadmium Chloride results in increased negative regulation of testosterone secretion], in Blood, Serum (PMID 31650475)
- the compound inhibits the reaction [Rotenone results in increased neuron death], in Cerebellum, Purkinje Cells (PMID 31714633)
- the compound inhibits the reaction [Cadmium Chloride results in increased nitrate metabolic process], in Urine (PMID 24662163)
- the compound inhibits the reaction [[Rotenone affects nitric oxide metabolic process] which results in increased abundance of Nitric Oxide], in Cerebellum (PMID 31714633)
- [the compound co-treated with Niacin co-treated with ZM 241385] inhibits the reaction [[Rotenone affects norepinephrine metabolic process] which results in decreased abundance of Norepinephrine], in Brain (PMID 31820278)
- the compound inhibits the reaction [[Rotenone affects norepinephrine metabolic process] which results in decreased abundance of Norepinephrine], in Brain (PMID 31820278)
- the compound affects nuclear chromosome segregation, in Liver, Cell Line, Tumor (PMID 26623679)
- the compound inhibits the reaction [Aflatoxin B1 results in decreased nucleus organization], in Hepatocytes, Cell Nucleus (PMID 35063475)
- [the compound co-treated with Resveratrol] inhibits the reaction [Benzo(a)pyrene results in increased oxygen binding], in Lung (PMID 25632966)
- the compound analog inhibits the reaction [Dextran Sulfate results in increased peroxidase activity], in Colon (PMID 36156276)
- the compound inhibits the reaction [Cyclophosphamide results in increased positive regulation of apoptotic DNA fragmentation], in Testis, Germ Cells (PMID 34715073)
- the compound inhibits the reaction [deoxynivalenol results in increased positive regulation of apoptotic process], in Jejunum (PMID 35817260)
- the compound promotes the reaction [sodium arsenite results in increased positive regulation of autophagy], in Lung (PMID 38141737)
- the compound analog results in increased positive regulation of cell death, in Prostate, Cell Line, Tumor (PMID 26991801, 29228771)
- the compound inhibits the reaction [Paraquat results in increased positive regulation of cell death], in Lung (PMID 25461551)
- the compound results in increased positive regulation of cell death, in Neural Stem Cells, Neuroglia, Cell Line, Tumor, Hybrid Cells (PMID 23628706)
- the compound results in decreased positive regulation of cell population proliferation, in Neural Stem Cells, Neuroglia, Cell Line, Tumor, Hybrid Cells (PMID 23628706)
- the compound inhibits the reaction [sodium arsenite affects positive regulation of cellular response to oxidative stress], in Liver (PMID 23871787)
- the compound inhibits the reaction [sodium arsenite affects positive regulation of cellular response to oxidative stress], in Blood (PMID 23871787)
- the compound analog inhibits the reaction [Streptozocin results in increased positive regulation of collagen biosynthetic process], in Kidney (PMID 28700904)
- the compound analog inhibits the reaction [Streptozocin results in increased positive regulation of collagen biosynthetic process], in Myocardium (PMID 28700904)
- the compound inhibits the reaction [Streptozocin results in increased positive regulation of collagen biosynthetic process], in Kidney (PMID 28700904)
- the compound inhibits the reaction [Streptozocin results in increased positive regulation of collagen biosynthetic process], in Myocardium (PMID 28700904)
- the compound inhibits the reaction [Thioacetamide results in increased positive regulation of collagen biosynthetic process], in Liver (PMID 27363783)
- [the compound binds to 4-bis(2-chloroethyl)aminobenzaldehyde] inhibits the reaction [Lipopolysaccharides results in increased positive regulation of cytosolic calcium ion concentration], in RAW 264.7 Cells (PMID 33617879)
- the compound inhibits the reaction [butylbenzyl phthalate promotes the reaction [[INS protein co-treated with Dexamethasone co-treated with 1-Methyl-3-isobutylxanthine] results in increased positive regulation of fat cell differentiation]], in 3T3-L1 Cells (PMID 28595985)
- the compound inhibits the reaction [[INS protein co-treated with Dexamethasone co-treated with 1-Methyl-3-isobutylxanthine] results in increased positive regulation of fat cell differentiation], in 3T3-L1 Cells (PMID 28595985)
- the compound results in increased positive regulation of glutathione peroxidase activity, in Ovary (PMID 29205955)
- the compound analog results in increased positive regulation of histone deacetylase activity, in Prostate, Cell Line, Tumor (PMID 29228771)
- the compound inhibits the reaction [Atrazine results in increased positive regulation of hydrogen peroxide biosynthetic process], in Kidney, Epithelial Cells, Cell Line, Transformed (PMID 38301994)
- the compound analog inhibits the reaction [Streptozocin results in increased positive regulation of macrophage chemotaxis], in Kidney (PMID 28700904)
- the compound inhibits the reaction [Paraquat results in increased positive regulation of macrophage chemotaxis], in Lung (PMID 25461551)
- the compound inhibits the reaction [Streptozocin results in increased positive regulation of macrophage chemotaxis], in Kidney (PMID 28700904)
- the compound inhibits the reaction [Paraquat results in increased positive regulation of neutrophil extravasation], in Lung (PMID 25461551)
- the compound analog inhibits the reaction [Dextran Sulfate results in increased positive regulation of nitric oxide biosynthetic process], in Colon (PMID 36156276)
- the compound analog inhibits the reaction [Lipopolysaccharides results in increased positive regulation of nitric oxide biosynthetic process], in RAW 264.7 Cells (PMID 36156276)
- [the compound co-treated with piperine] inhibits the reaction [Lipopolysaccharides results in increased positive regulation of nitric oxide biosynthetic process], in Microglia, Cell Line (PMID 23942037)
- the compound inhibits the reaction [Paraquat results in increased positive regulation of nitric oxide biosynthetic process], in Lung (PMID 25461551)
- the compound inhibits the reaction [sodium arsenite results in increased positive regulation of p38MAPK cascade], in Liver (PMID 34272803)
- the compound inhibits the reaction [sodium arsenite results in increased positive regulation of p38MAPK cascade], in Kidney (PMID 34272803)
- the compound results in increased positive regulation of p38MAPK cascade, in Kidney (PMID 34272803)
- the compound inhibits the reaction [Thioacetamide results in increased positive regulation of phosphatidylinositol 3-kinase signaling], in Liver (PMID 27363783)
- [the compound binds to 4-bis(2-chloroethyl)aminobenzaldehyde] inhibits the reaction [Lipopolysaccharides results in increased positive regulation of protein autophosphorylation], in RAW 264.7 Cells (PMID 33617879)
- [the compound binds to 4-bis(2-chloroethyl)aminobenzaldehyde] inhibits the reaction [[Lipopolysaccharides results in increased positive regulation of protein autophosphorylation] which results in increased phosphorylation of STAT3 protein], in RAW 264.7 Cells (PMID 33617879)
- the compound results in increased positive regulation of protein import into nucleus, in Brain (PMID 29571711)
- [the compound results in increased positive regulation of protein import into nucleus] which affects the localization of NFE2L2 protein, in Brain (PMID 29571711)
- [the compound binds to 4-bis(2-chloroethyl)aminobenzaldehyde] inhibits the reaction [Lipopolysaccharides results in increased positive regulation of protein localization to nucleus], in RAW 264.7 Cells (PMID 33617879)
- [the compound binds to 4-bis(2-chloroethyl)aminobenzaldehyde] inhibits the reaction [[Lipopolysaccharides results in increased positive regulation of protein localization to nucleus] which affects the localization of STAT3 protein], in RAW 264.7 Cells (PMID 33617879)
- the compound inhibits the reaction [deoxynivalenol results in increased positive regulation of protein localization to nucleus], in Jejunum (PMID 35817260)
- the compound inhibits the reaction [[deoxynivalenol results in increased positive regulation of protein localization to nucleus] which affects the localization of RELA protein], in Jejunum (PMID 35817260)
- the compound inhibits the reaction [Thioacetamide results in decreased positive regulation of protein serine/threonine kinase activity], in Hepatic Stellate Cells, Cell Line (PMID 27363783)
- the compound analog inhibits the reaction [Lipopolysaccharides results in increased positive regulation of reactive oxygen species biosynthetic process], in RAW 264.7 Cells (PMID 36156276)
- the compound inhibits the reaction [deoxynivalenol results in increased positive regulation of reactive oxygen species biosynthetic process], in Jejunum (PMID 35817260)
- the compound inhibits the reaction [lead acetate results in increased positive regulation of reactive oxygen species biosynthetic process], in Blood (PMID 23292317)
- the compound inhibits the reaction [lead acetate results in increased positive regulation of reactive oxygen species biosynthetic process], in Kidney (PMID 23292317)
- the compound inhibits the reaction [lead acetate results in increased positive regulation of reactive oxygen species biosynthetic process], in Liver (PMID 23292317)
- the compound inhibits the reaction [sodium arsenite affects positive regulation of reactive oxygen species biosynthetic process] (PMID 20593964)
- the compound inhibits the reaction [sodium arsenite results in increased positive regulation of reactive oxygen species biosynthetic process], in Lung (PMID 38141737)
- the compound results in increased positive regulation of reactive oxygen species metabolic process, in Ovary (PMID 29205955)
- [the compound results in increased positive regulation of reactive oxygen species metabolic process] which results in decreased abundance of Reactive Oxygen Species, in Ovary (PMID 29205955)
- the compound inhibits the reaction [deoxynivalenol results in increased positive regulation of release of cytochrome c from mitochondria], in Jejunum (PMID 35817260)
- the compound inhibits the reaction [Paraquat results in decreased positive regulation of superoxide dismutase activity], in Lung (PMID 25461551)
- the compound analog promotes the reaction [NFE2L2 protein results in increased positive regulation of transcription from RNA polymerase II promoter in response to oxidative stress], in Prostate, Cell Line, Tumor (PMID 29228771)
- the compound promotes the reaction [NFE2L2 protein results in increased positive regulation of transcription from RNA polymerase II promoter in response to oxidative stress], in Prostate, Cell Line, Tumor (PMID 29228771)
- the compound inhibits the reaction [Cyclophosphamide results in decreased post-embryonic genitalia morphogenesis], in Seminiferous Tubules (PMID 34715073)
- the compound results in increased proteasome core complex, in Embryo, Mammalian, Fibroblasts (PMID 22308036)
- the compound inhibits the reaction [Cadmium Chloride results in increased protein oxidation], in Plasma (PMID 24662163)
- the compound inhibits the reaction [Cyclophosphamide results in increased protein oxidation], in Testis (PMID 34715073)
- the compound inhibits the reaction [lead acetate results in increased protein oxidation], in Plasma (PMID 23292317)
- the compound affects the reaction [sodium arsenite results in increased reactive oxygen species biosynthetic process], in 3T3 Cells (PMID 30934151)
- the compound inhibits the reaction [Acetaminophen results in increased reactive oxygen species biosynthetic process], in Liver (PMID 30423402)
- the compound inhibits the reaction [[Acrylamide results in increased reactive oxygen species biosynthetic process] which results in increased abundance of Hydroxyl Radical], in Leydig Cells, Cell Line (PMID 31081568)
- the compound metabolite inhibits the reaction [Acetaminophen results in increased reactive oxygen species biosynthetic process], in Liver (PMID 30423402)
- the compound inhibits the reaction [[Dibutyl Phthalate affects reactive oxygen species metabolic process] which results in increased abundance of Reactive Oxygen Species], in Spleen (PMID 31712109)
- the compound inhibits the reaction [[[Ovalbumin co-treated with lipopolysaccharide, Escherichia coli O111 B4] affects reactive oxygen species metabolic process] which results in increased abundance of Reactive Oxygen Species], in Lung (PMID 34998855)
- the compound results in increased reactive oxygen species metabolic process, in Monocytes, Cell Line, Tumor (PMID 21793155)
- [Dexamethasone co-treated with the compound] inhibits the reaction [[[Ovalbumin co-treated with lipopolysaccharide, Escherichia coli O111 B4] affects reactive oxygen species metabolic process] which results in increased abundance of Reactive Oxygen Species], in Lung (PMID 34998855)
- the compound inhibits the reaction [Dietary Fats affects regulation of cell diameter], in Adipocytes (PMID 27208389)
- the compound inhibits the reaction [Dietary Fats affects regulation of cell diameter], in Adipocytes, Brown (PMID 27208389)
- the compound affects regulation of JNK cascade, in Macrophages, Cell Line (PMID 23603106)
- the compound affects regulation of mitochondrial membrane potential, in Monocytes, Cell Line, Tumor (PMID 21793155)
- the compound inhibits the reaction [Benzo(a)pyrene affects regulation of mitotic cell cycle], in Lung (PMID 28681665)
- [Quercetin co-treated with the compound] inhibits the reaction [Benzo(a)pyrene affects regulation of mitotic cell cycle], in Lung (PMID 28681665)
- the compound affects regulation of p38MAPK cascade, in Macrophages, Cell Line (PMID 23603106)
- the compound inhibits the reaction [sodium arsenite results in increased response to arsenic-containing substance], in Liver (PMID 23871787, 34272803)
- the compound inhibits the reaction [sodium arsenite results in increased response to arsenic-containing substance], in Blood (PMID 23871787)
- the compound inhibits the reaction [sodium arsenite results in increased response to arsenic-containing substance], in Kidney (PMID 34272803)
- the compound inhibits the reaction [[sodium arsenite results in increased response to arsenic-containing substance] which results in increased uptake of Arsenic], in Liver (PMID 34272803)
- the compound inhibits the reaction [[sodium arsenite results in increased response to arsenic-containing substance] which results in increased uptake of Arsenic], in Kidney (PMID 34272803)
- the compound affects response to endoplasmic reticulum stress, in Monocytes, Cell Line, Tumor (PMID 21793155)
- the compound inhibits the reaction [Cuprizone results in decreased response to environmental enrichment] (PMID 39586379)
- the compound affects response to sodium arsenite (PMID 20593964)
- the compound affects sequestering of calcium ion, in Monocytes, Cell Line, Tumor (PMID 21793155)
- [the compound co-treated with Niacin co-treated with ZM 241385] inhibits the reaction [[Rotenone affects serotonin metabolic process] which results in decreased abundance of Serotonin], in Brain (PMID 31820278)
- the compound inhibits the reaction [[Rotenone affects serotonin metabolic process] which results in decreased abundance of Serotonin], in Brain (PMID 31820278)
- the compound inhibits the reaction [Cuprizone affects short-term memory] (PMID 39586379)
- the compound inhibits the reaction [Cadmium Chloride results in decreased spermatogenesis], in Testis, Seminiferous Tubules (PMID 31650475)
- the compound inhibits the reaction [Cyclophosphamide results in decreased spermatogenesis], in Epididymis (PMID 34715073)
- the compound inhibits the reaction [Cyclophosphamide results in decreased sperm DNA condensation], in Spermatozoa (PMID 34715073)
- the compound inhibits the reaction [Cadmium Chloride results in decreased sperm motility], in Testis, Spermatozoa (PMID 31650475)
- the compound inhibits the reaction [Cadmium Chloride results in increased superoxide anion generation], in Aorta, Thoracic (PMID 24662163)
- [2-Methoxyestradiol co-treated with the compound] results in decreased superoxide dismutase activity, in Embryonic Structures, Stem Cells (PMID 25822711)
- [the compound co-treated with Niacin co-treated with ZM 241385] inhibits the reaction [Rotenone results in decreased superoxide dismutase activity], in Brain (PMID 31820278)
- [the compound co-treated with Resveratrol] inhibits the reaction [Benzo(a)pyrene results in decreased superoxide dismutase activity], in Lung (PMID 25632966)
- the compound inhibits the reaction [Acetaminophen results in decreased superoxide dismutase activity], in Liver (PMID 30423402)
- the compound inhibits the reaction [Aflatoxin B1 results in decreased superoxide dismutase activity], in Liver (PMID 35063475)
- the compound inhibits the reaction [[Cadmium Chloride results in increased abundance of Cadmium] which results in decreased superoxide dismutase activity], in Hippocampus (PMID 32735850)
- the compound inhibits the reaction [[Cadmium Chloride results in increased abundance of Cadmium] which results in decreased superoxide dismutase activity], in Blood (PMID 31876186)
- the compound inhibits the reaction [Chloranil results in decreased superoxide dismutase activity], in Liver (PMID 25123790)
- the compound inhibits the reaction [Rotenone results in decreased superoxide dismutase activity], in Cerebellum (PMID 31714633)
- the compound inhibits the reaction [Rotenone results in decreased superoxide dismutase activity], in Brain (PMID 31820278)
- the compound inhibits the reaction [sodium arsenite results in decreased superoxide dismutase activity], in 3T3 Cells (PMID 30934151)
- the compound metabolite inhibits the reaction [Acetaminophen results in decreased superoxide dismutase activity], in Liver (PMID 30423402)
- the compound inhibits the reaction [deoxynivalenol results in decreased tight junction organization], in Jejunum (PMID 35817260)
- the compound inhibits the reaction [Dietary Fats results in increased triglyceride biosynthetic process], in Blood (PMID 27208389)
- the compound inhibits the reaction [Dietary Fats results in increased triglyceride biosynthetic process], in Liver (PMID 27208389)
- the compound analog inhibits the reaction [Streptozocin results in decreased urate metabolic process], in Blood (PMID 28700904)
- the compound analog inhibits the reaction [[Streptozocin results in decreased urate metabolic process] which results in increased abundance of Urea], in Blood (PMID 28700904)
- the compound inhibits the reaction [Streptozocin results in decreased urate metabolic process], in Blood (PMID 28700904)
- the compound inhibits the reaction [[Streptozocin results in decreased urate metabolic process] which results in increased abundance of Urea], in Blood (PMID 28700904)
- the compound inhibits the reaction [[Dibutyl Phthalate affects urea metabolic process] which results in increased abundance of Urea], in Serum (PMID 33729022)
- the compound inhibits the reaction [Rotenone affects walking behavior], in Extremities (PMID 31714633)
- the compound inhibits the reaction [Lipopolysaccharides results in increased wound healing, spreading of cells], in RAW 264.7 Cells (PMID 38056805)
- [Dexamethasone co-treated with the compound] inhibits the reaction [[[Ovalbumin co-treated with lipopolysaccharide, Escherichia coli O111 B4] affects xenobiotic transport] which results in increased transport of Propidium], in Lung (PMID 34998855)

Compound: Curcumin (MeSH D003474)
